beta-amyrin 16beta-monooxygenase
KEGG ortholog K22620
Symbol: CYP716A141
EC: 1.14.14.63

Functional classification:
* KEGG Orthology (KO) > Brite Hierarchies > Protein families: metabolism > Cytochrome P450
* Enzymes > 1. Oxidoreductases > 1.14  Acting on paired donors, with incorporation or reduction of molecular oxygen > 1.14.14  With reduced flavin or flavoprotein as one donor, and incorporation of one atom of oxygen into the other donor > 1.14.14.63  beta-amyrin 16beta-monooxygenase
* Cytochrome P450 > Cytochrome P450, plant type > CYP716 family

References:
* Tamura K et al. Cytochrome P450 Monooxygenase CYP716A141 is a Unique beta-Amyrin C-16beta Oxidase Involved in Triterpenoid Saponin Biosynthesis in Platycodon grandiflorus. Plant Cell Physiol 58:874-884 (2017) doi:10.1093/pcp/pcx043
